USE1 (SGD:S000003066)
GO-CAM causal activity model. Organism: Saccharomyces cerevisiae S288C.

Annotated activities:
- USE1 has SNAP receptor activity; input SEC22 [physical interaction: PMID 12853481]
- USE1 has SNAP receptor activity [mutant phenotype: PMID 12853481]
- USE1 acts in retrograde vesicle-mediated transport, Golgi to endoplasmic reticulum [mutant phenotype: PMID 12893879]
Other statements:
- USE1 (located in cytoplasmic side of endoplasmic reticulum membrane) [direct assay: PMID 12893879]
- USE1 (located in endoplasmic reticulum) [high throughput direct assay: PMID 26928762]
- USE1 (part of SNARE complex) [direct assay: PMID 12853481]